# BTN2A1
Organism: Homo sapiens
Protein name: Butyrophilin subfamily 2 member A1

Receptors in cell-cell communication lists:
1. FAM187B (Protein FAM187B): listed by Cellinker (via LIANA), NicheNet v2